MNXR174482: procollagen peptidase

Reaction: a C-terminal domain of procollagen + Peptides = a procollagen + H2O
Not balanced or not checked.
Compounds:
- a C-terminal domain of procollagen (MNXM16428; metacycM:C-terminal-propeptides-of-procollagen)
- Peptides (MNXM588971; seedM:cpd27839), *, charge 0, SMILES [*]
- a procollagen (MNXM21205; metacycM:Procollagens)
- H2O (WATER; mnx:WATER), H2O, charge 0, SMILES [H]O[H]
EC numbers: 3.4.24.19 (procollagen C-endopeptidase)

The same reaction in each source database:
- ModelSEED rxn18145 (procollagen peptidase; 3.4.24.19-RXN.c; carboxyprocollagen peptidase; procollagen C-endopeptidase; procollagen C-proteinase; procollagen C-terminal peptidase; procollagen C-terminal proteinase; procollagen carboxy-terminal proteinase; procollagen carboxypeptidase): H2O + Procollagens = C-terminal-propeptides-of-procollagen + Peptides
